Metabolite levels and transcripts coding for enzymes putatively involved in the two proposed vanillin biosynthesis pathways in pods at 1
Unravelling Vanillin
Biosynthesis: Integrative Transcriptomic
and Metabolomic Insights into Pod Development. Rebeca Hernández-Peña, et al. J Agric Food Chem. 2025 Jul 17;73(30). PMC12314903, F6

Metabolite levels and transcripts coding for enzymes putatively involved in the two proposed vanillin biosynthesis pathways in pods at 1.5, 2, 4, 6, and 8 MAP. The ferulate pathway is depicted on the left, and the benzoate pathway is shown on the right. The transcriptome heatmap scale represents transcript abundance between pairs of stages, with a white to blue color gradient indicating low and high expression levels, respectively. For the metabolomic data, the upper bar corresponds to the nontargeted method, illustrating metabolite relative abundance, where a color scale ranging from white to red indicates metabolite levels. The lower bar represents compound quantitation, displaying their concentration at each developmental stage, with a gradient color scheme from white to green. All data were based on five biological replicates
